# Adrenoleukodystrophy
Organism: Homo sapiens
Source: DisGeNet, disease

Members (6):
- ABCD1, HMOX1, IFNG, PEX13, PEX26, SOD2